Organism: Microcystis aeruginosa NIES-843
Source: RegPrecise 3
Regulator type: Transcription factor
Regulation mode: repressor (activator)
Size: 6 genes in 6 operons
Method: comparative genomics reconstruction; positions are relative to the first gene's start codon

Regulated operons:
Operon sufR
  Site: TGTTGTCAAAGTCACG at -128 (score 3.7)
  sufR (MAE_23100): Iron-sulfur cluster biogenesis regulator, DeoR family
Operon SYNPCC7002_A1600
  Site: TGTGATTTTACTCACA at -130 (score 4.8)
  SYNPCC7002_A1600 (MAE_53490): Conserved hypothetical protein
Operon chlA-II
  Site: TATGTTTAAAATCCTA at -45 (score 3.7)
  chlA-II (MAE_46620): Magnesium-protoporphyrin IX monomethyl ester cyclase 2 (EC 1.14.13.81)
Operon ackA
  Site: TTTGATTATGATCGCC at -44 (score 3.6)
  ackA (MAE_02800): Acetate kinase (EC 2.7.2.1)
Operon cupA
  Site: TGGGACATTAATCAAA at 5 (score 4)
  cupA (MAE_15160): Carbon dioxide hydration protein
Operon apcC
  Site: GATGTTCAAAATCACC at 5 (score 4.1)
  apcC (MAE_10240): Phycobilisome linker polypeptide, allophycocyanin-associated

Regulon: Crp regulon
Effector: Cyclic 3',5'-AMP
Regulator family: CRP
Regulator locus tag: MAE_49390
Regulog: Crp - Cyanobacteria
